H1F0: innate immunity interactions
Curated in InnateDB. Organism: Homo sapiens.

EED physically associates with H1F0 (physical association). anti bait coimmunoprecipitation, epithelial cell, prostate gland, PMID 24457600
RNF2 (RING1B) physically associates with H1F0 (physical association). anti bait coimmunoprecipitation, epithelial cell, prostate gland, PMID 24457600